SIPA1L1 (signal-induced proliferation-associated 1 like 1)
Signalling relations curated in SPIKE. Organism: Homo sapiens.

Interacts with: NRXN1 (Y2H) [PMID 12421765, 17145710]; SFN [PMID 15778465]